Pathway figure: Gene Expression Study of Monocytes/Macrophages during Early Foreign Body Reaction and Identification of Potential Precursors of Myofibroblasts
Paper: Gene Expression Study of Monocytes/Macrophages during Early Foreign Body Reaction and Identification of Potential Precursors of Myofibroblasts. Lindsay Mesure, et al. PLoS One. 2010;5(9):e12949. PMC2944875, Figure 2
Text mining of the figure suggests these Homo sapiens genes: TOB1, INHBA, THBS1, NOG, ENG, ZEB2, TEF, JUN, EP300, CREBBP, EGF, FOS, SKI, EOS, TH, IFNG, IL3, TRA, TRB, IL7, TNF, CAT

Caption: Upregulated genes present in GenMAPP pathways of “TGF-B signaling pathway” (A) and “cytokines and inflammatory response” (B).
